EC 1.2.7.8: indolepyruvate ferredoxin oxidoreductase

Reaction catalysed:
- indole-3-pyruvate + 2 oxidized [2Fe-2S]-[ferredoxin] + CoA = (indol-3-yl)acetyl-CoA + 2 reduced [2Fe-2S]-[ferredoxin] + CO2 + H(+)
Other names: 3-(indol-3-yl)pyruvate synthase (ferredoxin); IOR
Comments:
- Preferentially utilizes the transaminated forms of aromatic amino acids and can use phenylpyruvate and 4-hydroxyphenylpyruvate as substrates.
- This enzyme, which is found in archaea, is a member of the 2-oxoacid oxidoreductases, a family of enzymes that oxidatively decarboxylate different 2-oxoacids to form their CoA derivatives, and are differentiated based on their substrate specificity.
- For examples of other members of this family, see EC 1.2.7.3 and EC 1.2.7.7.
Class: Oxidoreductases (EC 1.-.-.-) > Acting on the aldehyde or oxo group of donors (EC 1.2.-.-) > With an iron-sulfur protein as acceptor (EC 1.2.7.-)
Rhea reactions: indole-3-pyruvate + 2 oxidized [2Fe-2S]-[ferredoxin] + CoA = (indol-3-yl)acetyl-CoA + 2 reduced [2Fe-2S]-[ferredoxin] + CO2 + H(+) (RHEA:12645)
Cofactors recorded on its proteins: [4Fe-4S] cluster (6)

Swiss-Prot proteins (12 in 6 organisms):
- Archaeoglobus fulgidus (strain ATCC 49558 / DSM 4304 / JCM 9628 / NBRC 100126 / VC-16): iorA (O28783), iorB (O28249)
- Methanothermobacter marburgensis (strain ATCC BAA-927 / DSM 2133 / JCM 14651 / NBRC 100331 / OCM 82 / Marburg) (Methanobacterium thermoautotrophicum): iorA (P80910), iorB (P80911)
- Methanothermobacter thermautotrophicus (strain ATCC 29096 / DSM 1053 / JCM 10044 / NBRC 100330 / Delta H) (Methanobacterium thermoautotrophicum): iorA (O27880), iorB (O27881)
- Pyrococcus abyssi (strain GE5 / Orsay): iorA (Q9UZ57), iorB (Q9UZ56)
- Pyrococcus horikoshii (strain ATCC 700860 / DSM 12428 / JCM 9974 / NBRC 100139 / OT-3): iorA (O58495), iorB (O58496)
- Thermococcus kodakarensis (strain ATCC BAA-918 / JCM 12380 / KOD1) (Pyrococcus kodakaraensis (strain KOD1)): iorA (O07835), iorB (O07836)
